Organism: Oryctolagus cuniculus (Rabbit)

Member: Cholesterol side-chain cleavage enzyme, mitochondrial, gene CYP11A1, UniProt Q28827, EC 1.14.15.6
  6 reduced [adrenodoxin] + cholesterol + 3 O2 + 6 H(+) => 4-methylpentanal + pregnenolone + 6 oxidized [adrenodoxin] + 4 H2O [RHEA:35739]
  2 reduced [adrenodoxin] + cholesterol + O2 + 2 H(+) => (22R)-hydroxycholesterol + 2 oxidized [adrenodoxin] + H2O [RHEA:34335]
  (22R)-hydroxycholesterol + 2 reduced [adrenodoxin] + O2 + 2 H(+) => (20R,22R)-20,22-dihydroxycholesterol + 2 oxidized [adrenodoxin] + H2O [RHEA:34339]
  (20R,22R)-20,22-dihydroxycholesterol + 2 reduced [adrenodoxin] + O2 + 2 H(+) => 4-methylpentanal + pregnenolone + 2 oxidized [adrenodoxin] + 2 H2O [RHEA:34343]
  Cofactors: heme
  Location: Mitochondrion inner membrane; Peripheral membrane protein
  Function: A cytochrome P450 monooxygenase that catalyzes the side-chain hydroxylation and cleavage of cholesterol to pregnenolone, the precursor of most steroid hormones. Catalyzes three sequential oxidation reactions of cholesterol, namely the hydroxylation at C22 followed with the hydroxylation at C20 to yield 20R,22R-hydroxycholesterol that is further cleaved between C20 and C22 to yield the C21-steroid pregnenolone and 4-methylpentanal. Mechanistically, uses molecular oxygen inserting one oxygen atom into a substrate and reducing the second into a water molecule. Two electrons are provided by NADPH via a two-protein mitochondrial transfer system comprising flavoprotein FDXR (adrenodoxin/ferredoxin reductase) and nonheme iron-sulfur protein FDX1 or FDX2 (adrenodoxin/ferredoxin).
  Evidence for the pathway: by similarity
Member: Cytochrome P450 1A2, gene CYP1A2, UniProt P00187, EC 1.14.14.1, 4.2.1.152
  an organic molecule + reduced [NADPH--hemoprotein reductase] + O2 => an alcohol + oxidized [NADPH--hemoprotein reductase] + H2O + H(+) [RHEA:17149]
  17beta-estradiol + reduced [NADPH--hemoprotein reductase] + O2 => 2-hydroxy-17beta-estradiol + oxidized [NADPH--hemoprotein reductase] + H2O + H(+) [RHEA:47212]
  17beta-estradiol + reduced [NADPH--hemoprotein reductase] + O2 => 4-hydroxy-17beta-estradiol + oxidized [NADPH--hemoprotein reductase] + H2O + H(+) [RHEA:47280]
  estrone + reduced [NADPH--hemoprotein reductase] + O2 => 2-hydroxyestrone + oxidized [NADPH--hemoprotein reductase] + H2O + H(+) [RHEA:47208]
  estrone + reduced [NADPH--hemoprotein reductase] + O2 => 4-hydroxyestrone + oxidized [NADPH--hemoprotein reductase] + H2O + H(+) [RHEA:47292]
  cholesterol + reduced [NADPH--hemoprotein reductase] + O2 => 25-hydroxycholesterol + oxidized [NADPH--hemoprotein reductase] + H2O + H(+) [RHEA:50256]
  all-trans-retinol + reduced [NADPH--hemoprotein reductase] + O2 => all-trans-retinal + oxidized [NADPH--hemoprotein reductase] + 2 H2O + H(+) [RHEA:42092]
  all-trans-retinal + reduced [NADPH--hemoprotein reductase] + O2 => all-trans-retinoate + oxidized [NADPH--hemoprotein reductase] + H2O + 2 H(+) [RHEA:42088]
  (5Z,8Z,11Z,14Z)-eicosatetraenoate + reduced [NADPH--hemoprotein reductase] + O2 => (14R,15S)-epoxy-(5Z,8Z,11Z)-eicosatrienoate + oxidized [NADPH--hemoprotein reductase] + H2O + H(+) [RHEA:49860]
  (5Z,8Z,11Z,14Z)-eicosatetraenoate + reduced [NADPH--hemoprotein reductase] + O2 => (14S,15R)-epoxy-(5Z,8Z,11Z)-eicosatrienoate + oxidized [NADPH--hemoprotein reductase] + H2O + H(+) [RHEA:49856]
  (5Z,8Z,11Z,14Z,17Z)-eicosapentaenoate + reduced [NADPH--hemoprotein reductase] + O2 => (17R,18S)-epoxy-(5Z,8Z,11Z,14Z)-eicosatetraenoate + oxidized [NADPH--hemoprotein reductase] + H2O + H(+) [RHEA:39779]
  (4Z,7Z,10Z,13Z,16Z,19Z)-docosahexaenoate + reduced [NADPH--hemoprotein reductase] + O2 => (19R,20S)-epoxy-(4Z,7Z,10Z,13Z,16Z)-docosapentaenoate + oxidized [NADPH--hemoprotein reductase] + H2O + H(+) [RHEA:52120]
  (5S)-hydroperoxy-(6E,8Z,11Z,14Z)-eicosatetraenoate => 5-oxo-(6E,8Z,11Z,14Z)-eicosatetraenoate + H2O [RHEA:48632]
  (12S)-hydroperoxy-(5Z,8Z,10E,14Z)-eicosatetraenoate => 12-oxo-(5Z,8Z,10E,14Z)-eicosatetraenoate + H2O [RHEA:37947]
  (15S)-hydroperoxy-(5Z,8Z,11Z,13E)-eicosatetraenoate => 15-oxo-(5Z,8Z,11Z,13E)-eicosatetraenoate + H2O [RHEA:48636]
  (13S)-hydroperoxy-(9Z,11E)-octadecadienoate => 13-oxo-(9Z,11E)-octadecadienoate + H2O [RHEA:48716]
  (5Z,8Z,11Z,14Z)-eicosatetraenoate + reduced [NADPH--hemoprotein reductase] + O2 => 13-hydroxy-(5Z,8Z,11Z,14Z)-eicosatetraenoate + oxidized [NADPH--hemoprotein reductase] + H2O + H(+) [RHEA:52292]
  (5Z,8Z,11Z,14Z)-eicosatetraenoate + reduced [NADPH--hemoprotein reductase] + O2 => 19-hydroxy-(5Z,8Z,11Z,14Z)-eicosatetraenoate + oxidized [NADPH--hemoprotein reductase] + H2O + H(+) [RHEA:39759]
  (9Z,12Z)-octadecadienoate + reduced [NADPH--hemoprotein reductase] + O2 => 11-hydroxy-(9Z,12Z)-octadecadienoate + oxidized [NADPH--hemoprotein reductase] + H2O + H(+) [RHEA:52284]
  Cofactors: heme
  Location: Endoplasmic reticulum membrane; Peripheral membrane protein. Microsome membrane; Peripheral membrane protein
  Evidence for the pathway: by similarity

Pathway: cholesterol metabolism (steroid metabolism) in Oryctolagus cuniculus (Rabbit).
